EC 3.2.1.4: cellulase (BRENDA) (part 39 of 49)
Reaction: endohydrolysis of (1->4)-beta-D-glucosidic linkages in cellulose, lichenin and cereal beta-D-glucans

Thermal stability (continued):
- 50 °C (carboxymethycellulase and avicelase activity, stable for 24 h); Humicola insolens [Hayashida 1980]
- 50 °C (half life for carboxymethylcellulase, filter paper cellulase, and beta-glucosidase is approximately 240 h); Aspergillus niger [Bansal 2014]
- 50 °C (half-life 140 min); Paenibacillus sp. Y2 [Lee 2017]
- 50 °C (half-life 192 h); Thermoascus aurantiacus [Dave 2015]
- 50 °C (half-life 59 min); Paenibacillus sp. X4 [Lee 2018]
- 50 °C (half-life of free enzyme is 3.0 h, half-life of the enzyme immobilized in calcium-alginate beads is 4.6 h); Trichoderma reesei [Busto 1998]
- 50 °C (pH 8.0, 20 h, about 10% loss of activity); Bacillus amyloliquefaciens [Lee 2008]
- 50 °C (purified enzyme, inactivation after 40 min); Marinobacter sp. [Shanmughapriya 2009]
- 50 °C (purified recombinant enzyme, 80% activity remaining after 48 h); Bacillus licheniformis [de Araujo 2019]
- 50 °C (stable); Thermochaetoides thermophila [Ganju 1990]
- 50 °C (stable below); Robillarda sp., Trametes hirsuta [Uziie 1987, Nozaki 2007]
- 50 °C (stable up to); Bacillus subtilis, Streptomyces sp. [Robson 1989, Park 2001]
- 50 °C (t1/2: 173 min, fusion enzyme (EG-M-Xyn) of endoglucanase (cellulase) from Teleogryllus emma and xylanase from Thermomyces lanuginosus, endoglucanase activity); Teleogryllus emma [Chen 2018b]
- 50 °C (t1/2: 693 min, fusion enzyme (EG-M-Xyn) of endoglucanase (cellulase) from Teleogryllus emma and xylanase from Thermomyces lanuginosus, xylanase activity); Teleogryllus emma [Chen 2018b]
- 50-60 °C (CMCase, 100% activity after 1 day, 80% activity remaining after 40 days); Geobacillus sp. [Rastogi 2010]
- 50-60 °C (melting temperature); Aspergillus terreus [Segato 2017]
- 50-70 °C (purified native enzyme, pH 5.0, the enzyme retains more than 50% activity after incubation at 65°C and 70°C for 180 min, no major loss in activity at 50°C); Aspergillus tubingensis [Prajapati 2018]
- 53.6 °C (Tm of the recombinant deglycosylated wild-type enzyme); Stegonsporium opalus [Zheng 2018]
- 54 °C (Tm: 54.1°C); Fusarium solani-melongenae [Sandgren 2005]
- 54 °C (Tm: 54.4°C); Trichoderma reesei [Sandgren 2005]
- 54.6 °C (wild-type catalytic domain, melting temperature); Trichoderma reesei [Zhang 2014a]
- 55 °C (10 h, about 20% loss of activity); Streptomyces albaduncus [Harchand 1997]
- 55 °C (10 min, 80% loss of activity); unidentified microorganism [Voget 2006]
- 55 °C (10 min, about 30% loss of activity with barley beta-glucan and about 60% loss of activity with carboxymethylcellulose); Orpinomyces joyonii [Ye 2001]
- 55 °C (10 min, complete inactivation); Dolabella auricularia [Anzai 1984]
- 55 °C (22% loss of activity after 72 h); Bacillus cellulyticus K-12 [Lee 1999]
- 55 °C (30 min, stable up to); Bacillus subtilis [Aa 1994]
- 55 °C (46 h, stable); Niallia circulans [Kim 1995]
- 55 °C (48 h, stable); Bacillus cellulyticus K-12 [Lee 1999]
- 55 °C (5 min, loss of activity); Paenibacillus sp. Y2 [Lee 2017]
- 55 °C (denaturation above); Aspergillus niger [Bose 2011]
- 55 °C (inactivation); Aspergillus niger [Bose 2011]
- 55 °C (pH 7.5, 15 min, stable up to); Niallia circulans [Hakamada 2002]
- 55 °C (stable up to); Aspergillus terreus [Garg 1982]
- 55 °C (unstable above); uncultured microorganism [Feng 2007]
- 57 °C (T1/2 of the recombinant deglycosylated wild-type enzyme); Stegonsporium opalus [Zheng 2018]
- 57 °C (Tm-value); Aspergillus aculeatus [Naika 2007]
- 58.5 °C (Tm-value); Trichoderma koningii [Sandgren 2005]
- 60 °C; Bacillus sp. (in: Bacteria), Aspergillus niger [Robson 1989, Yoshigi 1988]
- 60 °C (1 h, stabel); Thermochaetoides thermophila [Zhou 2017]
- 60 °C (1 h, stable); Thermochaetoides thermophila, Mycothermus thermophilus, Trichoderma atroviride [Li 2003a, Li 2003b, Silva 2013, Huang 2017]
- 60 °C (10 min, 42% residual activity); Photobacterium panuliri [Deep 2016]
- 60 °C (10 min, about 50% loss of activity with barley beta-glucan and about 75% loss of activity with carboxymethylcellulose); Orpinomyces joyonii [Ye 2001]
- 60 °C (10 min, complete inactivation); Bacillus sp. (in: Bacteria) [Fukumori 1985]
- 60 °C (10 min, complete inactivation of cellulase A, B and C); Pseudomonas fluorescens [Yamane 1970]
- 60 °C (10 min, completely stable below); Aspergillus niger [Okada 1985]
- 60 °C (10 min, mutant lacking the IgG-like domain stable up to 60°C); Alicyclobacillus acidocaldarius [Younesi 2016]
- 60 °C (12 h, stable); Phanerodontia chrysosporium [Huy 2016a]
- 60 °C (120 min, enzyme retains about 85% of its initial activity, xylanase ativity); Thermochaetoides thermophila [Hua 2018]
- 60 °C (120 min, enzyme retains more than 80% of its initial activity, endoglucanase activity); Thermochaetoides thermophila [Hua 2018]
- 60 °C (120 min, little loss of activity); Fusarium verticillioides [Matsumoto 1974]
- 60 °C (15 h, wild-type enzyme is stable, mutant enzyme D58A loses about 20% of initial activity, mutant enzymes Y206F, D58N, D58N and Y318A lose about 10% of the inital activity); Thermobifida fusca [Zhou 2004]
- 60 °C (15 min, no loss of activity); Thermochaetoides thermophila [Raza 2009]
- 60 °C (24 h, 15% loss of activity, endo-beta-1,4-glucanase EG27); Ampullaria crossean [Li 2005]
- 60 °C (30 min , 50% residual activity); Bacillus subtilis [Deka 2013]
- 60 °C (30 min, 90% loss of activity); Citrobacter farmeri [Bai 2016]
- 60 °C (30 min, complete loss of activity in absence of NaCl, no loss in presence of 2.5 M NaCl); Bacillus sp. (in: Bacteria) [Zhang 2012]
- 60 °C (30 min, enzyme retains 80% of its initial activity); Bacillus subtilis [Ma 2020]
- 60 °C (30 min, more than 50% loss of activity of the catalytic domain and of the whole enzyme); Streptomyces rochei [Irdani 1996]
- 60 °C (30 min, stable up to); Mucor circinelloides [Saha 2004]
- 60 °C (30% loss of activity overnight); Cytophaga hutchinsonii [Louime 2007]
- 60 °C (4 h, 40% residual activity); Bacillus sp. (in: Bacteria) [Harshvardhan 2013]
- 60 °C (48 h, 50% residual activity); Thermosipho sp. LD-2008 [Dipasquale 2014]
- 60 °C (48h, 50% loss of activity); Acetivibrio thermocellus [Romaniec 1992]
- 60 °C (5 min, complete loss of activity); Catharanthus roseus [Sanwal 1999]
- 60 °C (60 min, more than 60% of the initial activity remains); Bacillus sp. (in: Bacteria) [Kim 2005]
- 60 °C (8 h, no loss of activity); Cryptopygus antarcticus [Song 2017]
- 60 °C (CMCase, 97% activity remaining after 1 day, below 5% activity remaining after 40 days); Bacillus sp. (in: Bacteria) [Rastogi 2010]
- 60 °C (enzyme form EGA, stable up to); Acetivibrio thermocellus [Robson 1989]
- 60 °C (half-life 7.2 h); Trichoderma reesei [Kupski 2014]
- 60 °C (half-life more than 96 h); Thermothielavioides terrestris [Breuil 1986]
- 60 °C (half-life of free enzyme is 1.2 h, half-life of the enzyme immobilized in calcium-alginate beads is 5.4 h); Trichoderma reesei [Busto 1998]
- 60 °C (pH 4.0, extremely sensitive above); Aspergillus niger [Hurst 1977]
- 60 °C (pH 5.0, 30 min, CMCase I, 50% loss of activity); Robillarda sp. [Yoshigi 1988]
- 60 °C (pH 8.0, 20 h, about 15% loss of activity); Bacillus amyloliquefaciens [Lee 2008]
- 60 °C (purified recombinant His-tagged enzyme, 90% activity remaining after 120 min); Thermochaetoides thermophila [Hua 2018]
- 60 °C (purified recombinant enzyme, 50% activity remaining after 3 h, 20% after 6 h, and inactivation after 12 h); Bacillus licheniformis [de Araujo 2019]
- 60 °C (purified recombinant enzyme, 60 min, stable); Bispora sp. MEY-1 [Luo 2010]
- 60 °C (purified recombinant enzyme, half-life is 48 h); Fervidobacterium nodosum [Mohammad 2019]
- 60 °C (stable); Aspergillus fischeri [Liu 2015]
- 60 °C (stable for 12 h); Phanerodontia chrysosporium [Huy 2016b]
- 60 °C (stable for at least 10 min); Apriona germari [Wei 2006]
- 60 °C (stable up to); Humicola insolens [Xu 2015b]
- 60 °C (stable up to 60 min); Aspergillus terreus [Segato 2017]
- 60 °C (t1/2: 16 min, fusion enzyme (EG-M-Xyn) of endoglucanase (cellulase) from Teleogryllus emma and xylanase from Thermomyces lanuginosus, endoglucanase activity); Teleogryllus emma [Chen 2018b]
- 60 °C (t1/2: 18 min (without substrate), carboxymethyl cellulose partially protects the enzyme from heat inactivation); Thermochaetoides thermophila [Ganju 1990]
- 60 °C (t1/2: 347 min, fusion enzyme (EG-M-Xyn) of endoglucanase (cellulase) from Teleogryllus emma and xylanase from Thermomyces lanuginosus, xylanase activity); Teleogryllus emma [Chen 2018b]
- 60 °C (thermal inactivation above); Trichoderma reesei [Sprey 1992]
- 60 °C (total loss of activity in less than 3 h); Trichoderma reesei [Balsan 2012]
- 60-70 °C (purified recombinant His-tagged enzyme, half-life of enzyme is 168 h at 60°C and 3 h at 70°C, respectively); Fomitopsis palustris [Cha 2018]
- 60-70 °C (recombinant enzyme NMgh45, completely stable for 2 h); uncultured bacterium [Zhao 2018]
- 63.7 °C (N-glycosylation mutant residue D384, melting temperature); Trichoderma reesei [Qi 2014]
- 65 °C; Bacillus subtilis [Robson 1989]
- 65 °C (1 h, 90% residual activity); Aspergillus fumigatus, Thermothelomyces thermophilus [Moretti 2012]
- 65 °C (15 h, wild-type enzyme loses about 10% of initial activity, mutant enzyme D58N and Y206F loses about 20% of maximal activity, mutant enzyme D58A loses about 90% of initial activity, mutant enzyme Y318A loses about 30% of initial activity); Thermobifida fusca [Zhou 2004]
- 65 °C (2 h, extracellular enzyme, 90% activity remaining); Bacillus subtilis [Yang 2010]
- 65 °C (5 min, stable); Humicola insolens [Hayashida 1988]
- 65 °C (6 h, 80% residual activity); Thermothielavioides terrestris [Kvesitadze 1995]
- 65 °C (avicelase activity, stable for 5 min); Humicola insolens [Hayashida 1980]
- 65 °C (completely stable up to 65°C); Thermoascus aurantiacus [Tong 1980]
- 65 °C (denaturation above); Acetivibrio thermocellus [Beguin 1988]
- 65 °C (enzyme form EGC, stable up to); Acetivibrio thermocellus [Robson 1989]
- 65 °C (half-life 100 min); Mycothermus thermophilus [Meleiro 2017]
- 65 °C (stable up to); Thermoascus aurantiacus [Shepherd 1988]
- 65-80 °C; Bacillus subtilis [Wang 2009a]
- 65.79 °C (N-glycosylation mutant residue D45, melting temperature); Trichoderma reesei [Qi 2014]
- 65.94 °C (wild-type, melting temperature); Trichoderma reesei [Qi 2014]
- 65.99 °C (N-glycosylation mutant residue D270, melting temperature); Trichoderma reesei [Qi 2014]
- 66 °C (melting temperature of enzyme GtGH45); Gloeophyllum trabeum [Berto 2019]
- 67 °C (Tm: 66.8°C); Trichoderma citrinoviride [Sandgren 2005]
- 68 °C (melting temperature of mutant enzyme CtGH5-F194A); Acetivibrio thermocellus [Nath 2019]
- 69 °C (Tm: 68.6°C); Trichocladium griseum [Sandgren 2005]
- 70 °C; Aspergillus niger [Lachke 1988, Yoshigi 1988]
- 70 °C (1 h, 79% residual activtiy); Thermochaetoides thermophila [Zhou 2017]
- 70 °C (1 h, almost all activity remaining); Rasamsonia emersonii [Zheng 2018]
- 70 °C (10 min, 20% loss of activity); Athelia rolfsii [Lachke 1988]
- 70 °C (10 min, 50% loss of activity); Aspergillus niger [Okada 1988, Okada 1985]
- 70 °C (10 min, almost complete inactivation); Irpex lacteus [Kanda 1980]
- 70 °C (10 min, less than 20% activity remaining); Stegonsporium opalus [Zheng 2018]
- 70 °C (2 h, 30% loss of activity); Aspergillus niger [Akiba 1995]
- 70 °C (2 h, 50% residual activtiy); Dictyoglomus turgidum [Fusco 2018]
- 70 °C (2 h, the wild-type enzyme retains 38% activity, the enzyme mutants retain 52% and 58% activity, respectively); Talaromyces verruculosus [Bashirova 2019]
- 70 °C (20 min, loss of activity); Aspergillus terreus [Segato 2017]
- 70 °C (3 h, 83% residual activity); Fusarium oxysporum [Olajuyigbe 2016]
- 70 °C (30 min, 10% loss of activity); Mucor circinelloides [Saha 2004]
- 70 °C (30 min, 80% loss of activity); Bacillus cellulyticus K-12 [Lee 1999]
- 70 °C (4 h, 50% residual activity); Thermosipho sp. LD-2008 [Dipasquale 2014]
- 70 °C (60 min, about 60% loss of activity); Bacillus sp. (in: Bacteria) [Kim 2005]
- 70 °C (60 min, enzyme retains 66.2% of its initial activity, xylanase ativity); Thermochaetoides thermophila [Hua 2018]
- 70 °C (60 min, enzyme retains 74.3% of its initial activity, endoglucanase activity); Thermochaetoides thermophila [Hua 2018]
- 70 °C (60 min, stable); Bacillus subtilis [Au 1987]
- 70 °C (72 h, presence of 0.1% Tween 20, no loss of activity); Alicyclobacillus vulcanalis [Boyce 2015]
- 70 °C (CBH6A and EgGH45, 90% activity for 10 min); Phialophora sp. CGMCC 3328 [Zhao 2012]
- 70 °C (CMCase, 78% activity remaining after 1 day); Bacillus sp. (in: Bacteria) [Rastogi 2010]
- 70 °C (CMCase, 89% activity after 1 day, complete loss of activity after 20 days); Geobacillus sp. [Rastogi 2010]
- 70 °C (carboxymethylcellulase activity, 5 min, 95% residual activity); Humicola insolens [Hayashida 1980]
- 70 °C (denaturation above); Acetivibrio thermocellus [Joliff 1986]
- 70 °C (half-life 144 h); Thermoascus aurantiacus [Dave 2015]
- 70 °C (half-life 29 h); Caldicellulosiruptor saccharolyticus [Saul 1990]
- 70 °C (half-life 3 h); Aspergillus niger [Rawat 2015]
- 70 °C (half-life 4 h); Cryptopygus antarcticus [Song 2017]
- 70 °C (half-life 45 min); Thermochaetoides thermophila [Li 2003b]
- 70 °C (half-life: 45 min); Thermochaetoides thermophila [Li 2003a]
- 70 °C (half-life: 7.5 h); Caldicellulosiruptor saccharolyticus [Patchett 1989]
- 70 °C (pH 5.0, 30 min, CMCase I, complete inactivation); Robillarda sp. [Yoshigi 1988]
- 70 °C (pH 8.0, 20 h, about 20% loss of activity); Bacillus amyloliquefaciens [Lee 2008]
- 70 °C (purified enzyme, 48% activity remaining after 5 min, 30% after 60 min); Bispora sp. MEY-1 [Luo 2010]
- 70 °C (purified recombinant His-tagged enzyme, 74.3% remaining after 60 min, half-life of endoxylanase activity is 110 min, 30% activity remaining after 120 min); Thermochaetoides thermophila [Hua 2018]
- 70 °C (stable up to 6 h); Thermoascus aurantiacus [Jain 2015a, Jain 2015b]

References:
[Patchett 1989] Patchett, M.L.; Neal, T.L.; Schofield, L.R.; Strange, R.C.; Daniel, R.M.; Morgan, H.W. Heat treatment purification of thermostable cellulase and hemicellulase enzymes expressed in E. coli (1989), Enzyme Microb. Technol., 11, 113-115.
[Shepherd 1988] Shepherd, M.G.; Cole, A.L.; Tong, C.C. Cellulases from Thermoascus aurantiacus (1988), Methods Enzymol., 160, 300-307.
[Hayashida 1988] Hayashida, S.; Ohta, K.; Mo, K. Cellulases of Humicola insolens and Humicola grisea (1988), Methods Enzymol., 160, 323-332.
[Robson 1989] Robson, L.M.; Chambliss, G.H. Cellulases of bacterial origin (1989), Enzyme Microb. Technol., 11, 626-644.
[Sprey 1992] Sprey, B.; Uelker, A. Isolation and properties of a low molecular mass endoglucanase from Trichoderma reesei (1992), FEMS Microbiol. Lett., 92, 253-258.
[Beguin 1988] Beguin, P.; Joliff, G.; Juy, M.; Amit, A.G.; Millet, J.; Poljak, R.J.; Aubert, J.P. Crystalline endoglucanase D from Clostridium thermocellum overproduced in Escherichia coli (1988), Methods Enzymol., 160, 355-362.
[Lachke 1988] Lachke, A.H.; Deshpande, M.V. Sclerotium rolfsii: status in cellulase research (1988), FEMS Microbiol. Rev., 54, 177-194.
[Okada 1988] Okada, G. Cellulase of Aspergillus niger (1988), Methods Enzymol., 160, 259-264.
[Aa 1994] Aa, K.; Flengsrud, R.; Lindahl, V.; Tronsmo, A. Characterization of production and enzyme properties of an endo-beta-1,4-glucanase from Bacillus subtilis CK-2 isolated from compost soil (1994), Antonie van Leeuwenhoek, 66, 319-326.
[Irdani 1996] Irdani, T.; Perito, B.; Mastromei, G. Characterization of a Streptomyces rochei endoglucanase (1996), Ann. N. Y. Acad. Sci., 782, 173-181.
[Yoshigi 1988] Yoshigi, N.; Taniguchi, H.; Sasaki, T. Purification and properties of a new endo-cellulase from Robillarda sp. Y-20 (1988), Agric. Biol. Chem., 52, 1389-1396.
[Au 1987] Au, K.S.; Chan, K.Y. Purification and properties of the endo-1,4-beta-glucanase from Bacillus subtilis (1987), J. Gen. Microbiol., 133, 2155-2162.
[Uziie 1987] Uziie, M.; Sasaki, T. Purification and properties of cellulase enzymes from Robillarda sp. Y-20 (1987), Enzyme Microb. Technol., 9, 459-465.
[Joliff 1986] Joliff, G.; Beguin, P.; Juy, M.; Millet, J.; Ryter, A.; Poljak, R.; Aubert, J.P. Isolation, crystallization and properties of a new cellulase of Clostridium thermocellum overproduced in Escherichia coli (1986), Bio/Technology, 4, 896-900.
[Okada 1985] Okada, G. Purification and properties of a cellulase from Aspergillus niger (1985), Agric. Biol. Chem., 49, 1257-1265.
[Fukumori 1985] Fukumori, F.; Kudo, T.; Horikoshi, K. Purification and properties of a cellulase from alkalophilic Bacillus sp. No. 1139 (1985), J. Gen. Microbiol., 131, 3339-3345.
[Anzai 1984] Anzai, H.; Nisizawa, K.; Matsuda, K. Purification and characterization of a cellulase from Dolabella auricularia (1984), J. Biochem., 96, 1381-1390.
[Garg 1982] Garg, S.K.; Neelakantan, S. Studies on the properties of cellulase enzyme from Aspergillus terreus GN1 (1982), Biotechnol. Bioeng., 24, 737-742.
[Kanda 1980] Kanda, T.; Wakabayashi, K.; Nisizawa, K. Purification and properties of a lower-molecular-weight endo-cellulase from Irpex lacteus (Polyporus tulipiferae) (1980), J. Biochem., 87, 1625-1634.
[Hurst 1977] Hurst, P.L.; Nielsen, J.; Sullivan, P.A.; Shepherd, M.G. Purification and properties of a cellulase from Aspergillus niger (1977), Biochem. J., 165, 33-41.
[Matsumoto 1974] Matsumoto, K.; Endo, Y.; Tamiya, N.; Kano, M.; Miyauchi, K.; Abe, J. Studies on cellulase produced by the phytopathogens. Purification and enzymatic properties of cellulase of Fusarium moniliforme (1974), J. Biochem., 76, 563-572.
[Busto 1998] Busto, M.D.; Ortega, N.; Perez-Mateos, M. Characterization of microbial endo-beta-glucanase immobilized in alginate beads (1998), Acta Biotechnol., 18, 189-200.
[Yamane 1970] Yamane, K.; Suzuki, H.; Nisizawa, K. Purification and properties of extracellular and cell-bound cellulase components of Pseudomonas fluorescens var. cellulosa (1970), J. Biochem., 67, 19-35.
[Harchand 1997] Harchand, R.K.; Singh, S. Characterization of cellulase complex of Streptomyces albaduncus (1997), Basic Microbiol., 37, 93-103.
[Lee 1999] Lee, T.K.; Kim, C.H. Molecular cloning and expression of an endo-beta-1,4-D-glucanase I (avicelase I) gene from Bacillus cellulolyticus K-12 and characterization of the recombinant enzyme (1999), Appl. Biochem. Biotechnol., 80, 121-125.
[Kim 1995] Kim, C.H. Characterization and substrate specificity of an endo-beta-1,4-D-glucanase I (avicelase I) from an extracellular multienzyme complex of Bacillus circulans (1995), Appl. Environ. Microbiol., 61, 959-965.
[Sanwal 1999] Sanwal, S.G.G. Purification and characterization of a cellulase from Catharanthus roseus stems (1999), Phytochemistry, 52, 7-13.
[Akiba 1995] Akiba, S.; Kimura, Y.; Yamamoto, K.; Kumagai, H. Purification and characterization of a protease-resistant cellulase from Aspergillus niger (1995), J. Ferment. Bioeng., 79, 125-130.
[Romaniec 1992] Romaniec, M.P.M.; Fauth, U.; Kobayashi, T.; Huskisson, N.S.; Barker, P.J.; Demain, A.L. Purification and characterization of a new endoglucanase from Clostridium thermocellum (1992), Biochem. J., 283, 69-73.
[Park 2001] Park, C.s.; Kawaguchi, T.; Sumitani, J.i.; Arai, M. Purification and characterization of cellulases (CBH I and EGL 1) produced by thermophilic microorganism Streptomyces sp. M23 (2001), Appl. Biol. Sci., 7, 27-35.
[Hakamada 2002] Hakamada, Y.; Endo, K.; Takizawa, S.; Kobayashi, T.; Shirai, T.; Yamane, T.; Ito, S. Enzymatic properties, crystallization, and deduced amino acid sequence of an alkaline endoglucanase from Bacillus circulans (2002), Biochim. Biophys. Acta, 1570, 174-180.
[Li 2003a] Li, D.C.; Lu, M.; Li, Y.L.; Lu, J. Purification and characterization of an endocellulase from the thermophilic fungus Chaetomium thermophilum CT2 (2003), Enzyme Microb. Technol., 33, 932-937.
[Ye 2001] Ye, X.Y.; Ng, T.B.; Cheng, K.J. Purification and characterization of a cellulase from the ruminal fungus Orpinomyces joyonii cloned in Escherichia coli (2001), Int. J. Biochem. Cell Biol., 33, 87-94.
[Li 2005] Li, Y.H.; Guo, R.; Yin, Q.Y.; Ding, M.; Zhang, S.L.; Xu, G.J.; Zhao, F.K. Purification and characterization of two endo-beta-1,4-glucanases from mollusca, Ampullaria crossean (2005), Acta Biochim. Biophys. Sin., 37, 702-708.
[Zhou 2004] Zhou, W.; Irwin, D.C.; Escovar-Kousen, J.; Wilson, D.B. Kinetic studies of Thermobifida fusca Cel9A active site mutant enzymes (2004), Biochemistry, 43, 9655-9663.
[Kim 2005] Kim, J.Y.; Hur, S.H.; Hong, J.H. Purification and characterization of an alkaline cellulase from a newly isolated alkalophilic Bacillus sp. HSH-810 (2005), Biotechnol. Lett., 27, 313-316.
[Saha 2004] Saha, B.C. Production, purification and properties of endoglucanase from a newly isolated strain of Mucor circinelloides (2004), Proc. Biochem., 39, 1871-1876.
[Sandgren 2005] Sandgren, M.; Stahlberg, J.; Mitchinson, C. Structural and biochemical studies of GH family 12 cellulases: improved thermal stability, and ligand complexes (2005), Prog. Biophys. Mol. Biol., 89, 246-291.
[Louime 2007] Louime, C.; Abazinge, M.; Johnson, E.; Latinwo, L.; Ikediobi, C.; Clark, A.M. Molecular cloning and biochemical characterization of a family-9 endoglucanase with an unusual structure from the gliding bacteria Cytophaga hutchinsonii (2007), Appl. Biochem. Biotechnol., 141, 127-138.
[Feng 2007] Feng, Y.; Duan, C.J.; Pang, H.; Mo, X.C.; Wu, C.F.; Yu, Y.; Hu, Y.L.; Wei, J.; Tang, J.L.; Feng, J.X. Cloning and identification of novel cellulase genes from uncultured microorganisms in rabbit cecum and characterization of the expressed cellulases (2007), Appl. Microbiol. Biotechnol., 75, 319-328.
[Lee 2008] Lee, Y.J.; Kim, B.K.; Lee, B.H.; Jo, K.I.; Lee, N.K.; Chung, C.H.; Lee, Y.C.; Lee, J.W. Purification and characterization of cellulase produced by Bacillus amyoliquefaciens DL-3 utilizing rice hull (2008), Biores. Technol., 99, 378-386.
[Nozaki 2007] Nozaki, K.; Seki, T.; Matsui, K.; Mizuno, M.; Kanda, T.; Amano, Y. Structure and characteristics of an endo-beta-1,4-glucanase, isolated from Trametes hirsuta, with high degradation to crystalline cellulose (2007), Biosci. Biotechnol. Biochem., 71, 2375-2382.
[Wei 2006] Wei, Y.D.; Lee, K.S.; Gui, Z.Z.; Yoon, H.J.; Kim, I.; Zhang, G.Z.; Guo, X.; Sohn, H.D.; Jin, B.R. Molecular cloning, expression, and enzymatic activity of a novel endogenous cellulase from the mulberry longicorn beetle, Apriona germari (2006), Comp. Biochem. Physiol. B, 145B, 220-229.
[Naika 2007] Naika, G.S.; Kaul, P.; Prakash, V. Purification and characterization of a new endoglucanase from Aspergillus aculeatus (2007), J. Agric. Food Chem., 55, 7566-7572.
[Voget 2006] Voget, S.; Steele, H.L.; Streit, W.R. Characterization of a metagenome-derived halotolerant cellulase (2006), J. Biotechnol., 126, 26-36.
[Wang 2009a] Wang, Y.; Yuan, H.; Wang, J.; Yu, Z. Truncation of the cellulose binding domain improved thermal stability of endo-beta-1,4-glucanase from Bacillus subtilis JA18 (2009), Biores. Technol., 100, 345-349.
[Shanmughapriya 2009] Shanmughapriya, S.; Kiran, G.S.; Selvin, J.; Thomas, T.A.; Rani, C. Optimization, purification, and characterization of extracellular mesophilic alkaline cellulase from sponge-associated Marinobacter sp. MSI032 (2009), Appl. Biochem. Biotechnol., 162, 625-640.
[Luo 2010] Luo, H.; Yang, J.; Yang, P.; Li, J.; Huang, H.; Shi, P.; Bai, Y.; Wang, Y.; Fan, Y.; Yao, B. Gene cloning and expression of a new acidic family 7 endo-beta-1,3-1,4-glucanase from the acidophilic fungus Bispora sp. MEY-1 (2010), Appl. Microbiol. Biotechnol., 85, 1015-1023.
[Yang 2010] Yang, D.; Weng, H.; Wang, M.; Xu, W.; Li, Y.; Yang, H. Cloning and expression of a novel thermostable cellulase from newly isolated Bacillus subtilis strain I15 (2010), Mol. Biol. Rep., 37, 1923-1929.
[Rastogi 2010] Rastogi, G.; Bhalla, A.; Adhikari, A.; Bischoff, K.M.; Hughes, S.R.; Christopher, L.P.; Sani, R.K. Characterization of thermostable cellulases produced by Bacillus and Geobacillus strains (2010), Biores. Technol., 101, 8798-8806.
[Bose 2011] Bose, S.; Barnes, C.A.; Petrich, J.W. Enhanced stability and activity of cellulase in an ionic liquid and the effect of pretreatment on cellulose hydrolysis (2011), Biotechnol. Bioeng., 109, 434-443.
[Kupski 2014] Kupski, L.; Pagnussatt, F.A.; Buffon, J.G.; Furlong, E.B. Endoglucanase and total cellulase from newly isolated Rhizopus oryzae and Trichoderma reesei: production, characterization, and thermal stability (2014), Appl. Biochem. Biotechnol., 172, 458-468.
[Balsan 2012] Balsan, G.; Astolfi, V.; Benazzi, T.; Meireles, M.A.; Maugeri, F.; Di Luccio, M.; Dal Pra, V.; Mossi, A.J.; Treichel, H.; Mazutti, M.A. Characterization of a commercial cellulase for hydrolysis of agroindustrial substrates (2012), Bioprocess Biosyst. Eng., 35, 1229-1237.
[Zhang 2012] Zhang, G.; Li, S.; Xue, Y.; Mao, L.; Ma, Y. Effects of salts on activity of halophilic cellulase with glucomannanase activity isolated from alkaliphilic and halophilic Bacillus sp. BG-CS10 (2012), Extremophiles, 16, 35-43.
[Harshvardhan 2013] Harshvardhan, K.; Mishra, A.; Jha, B. Purification and characterization of cellulase from a marine Bacillus sp. H1666: A potential agent for single step saccharification of seaweed biomass (2013), J. Mol. Catal. B, 93, 51-56.
[Deka 2013] Deka, D.; Jawed, M.; Goyal, A. Purification and characterization of an alkaline cellulase produced by Bacillus subtilis (AS3) (2013), Prep. Biochem. Biotechnol., 43, 256-270.
[Saul 1990] Saul, D.J.; Williams, L.C.; Grayling, R.A.; Chamley, L.W.; Love, D.R.; Bergquist, P.L. celB, a gene coding for a bifunctional cellulase from the extreme thermophile "Caldocellum saccharolyticum" (1990), Appl. Environ. Microbiol., 56, 3117-3124.
[Dipasquale 2014] Dipasquale, L.; Romano, I.; Picariello, G.; Calandrelli, V.; Lama, L. Characterization of a native cellulase activity from an anaerobic thermophilic hydrogen-producing bacterium Thermosipho sp. strain 3 (2014), Ann. Microbiol., 64, 1493-1503.
[Rawat 2015] Rawat, R.; Kumar, S.; Chadha, B.S.; Kumar, D.; Oberoi, H.S. An acidothermophilic functionally active novel GH12 family endoglucanase from Aspergillus niger HO: purification, characterization and molecular interaction studies (2015), Antonie Van Leeuwenhoek, 107, 103-117.
[Bansal 2014] Bansal, N.; Janveja, C.; Tewari, R.; Soni, R.; Soni, S. Highly thermostable and pH-stable cellulases from Aspergillus niger NS-2: Properties and application for cellulose hydrolysis (2014), Appl. Biochem. Biotechnol., 172, 141-156.
[Qi 2014] Qi, F.; Zhang, W.; Zhang, F.; Chen, G.; Liu, W Deciphering the effect of the different N-glycosylation sites on the secretion, activity, and stability of cellobiohydrolase I from Trichoderma reesei (2014), Appl. Environ. Microbiol., 80, 3962-3971.
[Boyce 2015] Boyce, A.; Walsh, G. Characterisation of a novel thermostable endoglucanase from Alicyclobacillus vulcanalis of potential application in bioethanol production (2015), Appl. Microbiol. Biotechnol., 99, 7515-7525.
[Olajuyigbe 2016] Olajuyigbe, F.; Nlekerem, C.; Ogunyewo, O. Production and characterization of highly thermostable beta-glucosidase during the biodegradation of methyl cellulose by Fusarium oxysporum (2016), Biochem. Res. Int., 2016, 3978124.
[Jain 2015a] Jain, K.K.; Bhanja Dey, T.; Kumar, S.; Kuhad, R.C. Production of thermostable hydrolases (cellulases and xylanase) from Thermoascus aurantiacus RCKK: a potential fungus (2015), Bioprocess Biosyst. Eng., 38, 787-796.
[Huy 2016a] Huy, N.D.1; Nguyen, C.L.; Park, H.S.; Loc, N.H.; Choi, M.S.; Kim, D.H.; Seo, J.W.; Park, S.M. Characterization of a novel manganese dependent endoglucanase belongs in GH family 5 from Phanerochaete chrysosporium (2016), J. Biosci. Bioeng., 121, 154-159.
[Zhang 2014a] Zhang, S.; Wang, Y.; Song, X.; Hong, J.; Zhang, Y.; Yao, L. Improving Trichoderma reesei Cel7B thermostability by targeting the weak spots (2014), J. Chem. Inf. Model., 54, 2826-2833.
[Xu 2015b] Xu, X.; Li, J.; Zhang, W.; Huang, H.; Shi, P.; Luo, H.; Liu, B.; Zhang, Y., Zhang, Z., Fan, Y.; Yao, B. A neutral thermostable beta-1,4-glucanase from Humicola insolens Y1 with potential for applications in various industries (2015), PLoS One, 10, e0124925.
[Liu 2015] Liu, Y.; Dun, B.; Shi, P.; Ma, R.; Luo, H.; Bai, Y.; Xie, X.; Yao, B. A novel GH7 endo-beta-1,4-glucanase from Neosartorya fischeri P1 with good thermostability, broad substrate specificity and potential application in the brewing industry (2015), PLoS ONE, 10, e0137485.
[Tong 1980] Tong, C.C.; Cole, A.L.; Shepherd, M.G. Purification and properties of the cellulases from the thermophilic fungus Thermoascus aurantiacus (1980), Biochem. J., 191, 83-94.
[Ganju 1990] Ganju, R. K.; S. K. Murthy; P. J., Vithayathil Purification and functional characteristics of an endocellulase from Chaetomium thermophile var. coprophile (1990), Carbohydr. Res., 197, 245-255.
[Zhao 2012] Zhao, J.; Shi, P.; Li, Z.; Yang, P.; Luo, H., Bai, Y., Wang, Y.; Yao, B. Two neutral thermostable cellulases from Phialophora sp. G5 act synergistically in the hydrolysis of filter paper (2012), Bioresour. Technol., 121, 404-410.
[Raza 2009] Raza, M.; Shafiq-Ur-Rehma, S. Production and characterization of endo-beta-1,4-glucanase from thermophilic fungus (2009), Afr. J. Biotechnol., 8, 3297-3302 .
[Hayashida 1980] Hayashida, S.; Yoshioka, H. Production and purification of thermostable cellulases from Humicola insolens YH-8 (1980), Agric. Biol. Chem., 44, 1721-1728 .
[Kvesitadze 1995] Kvesitadze, E.; Lomitashvili, T.; Khutsishvili, M.; Lamed, R.; Bayer, E. Isolation and properties of a thermostable endoglucanase from a thermophilic mutant strain of Thielavia terrestris (1995), Appl. Biochem. Biotechnol., 50, 137-143 .
[Meleiro 2017] Meleiro, L.; Carli, S.; Fonseca-Maldonado, R.; da Silva Torricillas, M.; Zimbardi, A.; Ward, R.; Jorge, J.; Furriel, R. Overexpression of a cellobiose-glucose-halotolerant endoglucanase from Scytalidium thermophilum (2017), Appl. Biochem. Biotechnol., 185, 316-333.
[Jain 2015b] Jain, K.K.; Bhanja Dey, T.; Kumar, S.; Kuhad, R.C. Production of thermostable hydrolases (cellulases and xylanase) from Thermoascus aurantiacus RCKK a potential fungus (2015), Bioprocess Biosyst. Eng., 38, 787-796 .
[Breuil 1986] Breuil, C.; Wojtczak, G.; Saddler, J. Production and localization of cellulases and beta-glucosidase from the thermophilic fungus Thielavia terrestris (1986), Biotechnol. Lett., 8, 673-676 .
[Dave 2015] Dave, B.; Sudhir, A.; Subramanian, R. Purification and properties of an endoglucanase from Thermoascus aurantiacus (2015), Biotechnol. Rep., 6, 85-90 .
[Moretti 2012] Moretti, M.M.; Bocchini-Martins, D.A.; Silva, R.D.; Rodrigues, A.; Sette, L.D.; Gomes, E. Selection of thermophilic and thermotolerant fungi for the production of cellulases and xylanases under solid-state fermentation (2012), Braz. J. Microbiol., 43, 1062-1071 .
[Li 2003b] Li, D.; Lu, M.; Li, Y.; Lu, J. Purification and characterization of an endocellulase from the thermophilic fungus Chaetomium thermophilum CT2 (2003), Enzyme Microb. Technol., 33, 932-937 .
[Silva 2013] Silva, J.C.; Guimaraes, L.H.; Salgado, J.C.; Furriel, R.P.; Polizeli, M.L.; Rosa, J.C.; Jorge, J.A. Purification and biochemical characterization of glucose-cellobiose-tolerant cellulases from Scytalidium thermophilum (2013), Folia Microbiol. (Praha), 58, 561-568 .
[Huy 2016b] Huy, N.D.; Nguyen, C.L.; Park, H.S.; Loc, N.H.; Choi, M.S.; Kim, D.H.; Seo, J.W.; Park, S.M. Characterization of a novel manganese dependent endoglucanase belongs in GH family 5 from Phanerochaete chrysosporium (2016), J. Biosci. Bioeng., 121, 154-159 .
[Deep 2016] Deep, K.; Poddar, A.; Das, S. Cloning, overexpression, and characterization of halostable, solvent-tolerant novel beta-endoglucanase from a marine bacterium Photobacterium panuliri LBS5T (DSM 27646T) (2016), Appl. Biochem. Biotechnol., 178, 695-709 .
[Huang 2017] Huang, X.M.; Li, Q.Q.; Chen, X.L.; Fan, J.X.; Xu, X.H.; Sun, X.D.; Li, D.Y.; Zhao, H.X. Expression and characteristics of an endoglucanase from Trichoderma atroviride (TaEGII) in Saccharomyces cerevisiae (2017), Appl. Biochem. Biotechnol., 182, 1158-1170 .
[Segato 2017] Segato, F.; Dias, B.; Berto, G.L.; de Oliveira, D.M.; De Souza, F.H.M.; Citadini, A.P.; Murakami, M.T.; Damasio, A.R.L.; Squina, F.M.; Polikarpov, I. Cloning, heterologous expression and biochemical characterization of a non-specific endoglucanase family 12 from Aspergillus terreus NIH2624 (2017), Biochim. Biophys. Acta, 1865, 395-403 .
[Fusco 2018] Fusco, F.A.; Ronca, R.; Fiorentino, G.; Pedone, E.; Contursi, P.; Bartolucci, S.; Limauro, D. Biochemical characterization of a thermostable endomannanase/endoglucanase from Dictyoglomus turgidum (2018), Extremophiles, 22, 131-140 .
[Song 2017] Song, J.M.; Hong, S.K.; An, Y.J.; Kang, M.H.; Hong, K.H.; Lee, Y.H.; Cha, S.S. Genetic and structural characterization of a thermo-tolerant, cold-active, and acidic endo-beta-1,4-glucanase from Antarctic springtail, Cryptopygus antarcticus (2017), J. Agric. Food Chem., 65, 1630-1640 .
[Lee 2017] Lee, J.; Seo, G.; An, S.; Kim, H. A cold-active acidophilic endoglucanase of Paenibacillus sp. Y2 isolated from soil in an alpine region (2017), J. Appl. Biol. Chem., 60, 257-263 .
[Zhou 2017] Zhou, Q.; Ji, P.; Zhang, J.; Li, X.; Han, C. Characterization of a novel thermostable GH45 endoglucanase from Chaetomium thermophilum and its biodegradation of pectin (2017), J. Biosci. Bioeng., 124, 271-276 .
[Lee 2018] Lee, J.P.; Kim, Y.A.; Kim, S.K.; Kim, H. Characterization of a multimodular endo-beta-1,4-glucanase (Cel9K) from Paenibacillus sp. X4 with a potential additive for saccharification (2018), J. Microbiol. Biotechnol., 28, 588-596 .
[Younesi 2016] Younesi, F.; Pazhang, M.; Najavand, S.; Rahimizadeh, P.; Akbarian, M.; Mohammadian, M.; Khajeh, K. Deleting the Ig-like domain of Alicyclobacillus acidocaldarius endoglucanase Cel9A causes a simultaneous increase in the activity and stability (2016), Mol. Biotechnol., 58, 12-21 .
[Bai 2016] Bai, X.; Yuan, X.; Wen, A.; Li, J.; Bai, Y.; Shao, T. Cloning, expression and characterization of a cold-adapted endo-1, 4-beta-glucanase from Citrobacter farmeri A1, a symbiotic bacterium of Reticulitermes labralis (2016), PeerJ, 2016, e2679 .
[Zheng 2018] Zheng, F.; Vermaas, J.; Zheng, J.; Wang, Y.; Tu, T.; Wang, X.; Xie, X.; Yao, B.; Beckham, G.; Luo, H. Activity and thermostability of GH5 endoglucanase chimeras from mesophilic and thermophilic parents (2018), Appl. Environ. Microbiol., 85, e02079-18 .
[Cha 2018] Cha, J.H.; Yoon, J.J.; Cha, C.J. Functional characterization of a thermostable endoglucanase belonging to glycoside hydrolase family 45 from Fomitopsis palustris (2018), Appl. Microbiol. Biotechnol., 102, 6515-6523 .
[de Araujo 2019] de Araujo, E.A.; de Oliveira Neto, M.; Polikarpov, I. Biochemical characterization and low-resolution SAXS structure of two-domain endoglucanase BlCel9 from Bacillus licheniformis (2019), Appl. Microbiol. Biotechnol., 103, 1275-1287 .
[Prajapati 2018] Prajapati, B.P.; Kumar Suryawanshi, R.; Agrawal, S.; Ghosh, M.; Kango, N. Characterization of cellulase from Aspergillus tubingensis NKBP-55 for generation of fermentable sugars from agricultural residues (2018), Biores. Technol., 250, 733-740 .
[Nath 2019] Nath, P.; Dhillon, A.; Kumar, K.; Sharma, K.; Jamaldheen, S.B.; Moholkar, V.S.; Goyal, A. Development of bi-functional chimeric enzyme (CtGH1-L1-CtGH5-F194A) from endoglucanase (CtGH5) mutant F194A and ?-1,4-glucosidase (CtGH1) from Clostridium thermocellum with enhanced activity and structural integrity (2019), Biores. Technol., 282, 494-501 .
[Berto 2019] Berto, G.L.; Velasco, J.; Tasso Cabos Ribeiro, C.; Zanphorlin, L.M.; Noronha Domingues, M.; Tyago Murakami, M.; Polikarpov, I.; de Oliveira, L.C.; Ferraz, A.; Segato, F. Functional characterization and comparative analysis of two heterologous endoglucanases from diverging subfamilies of glycosyl hydrolase family 45 (2019), Enzyme Microb. Technol., 120, 23-35 .
[Chen 2018b] Chen, C.C.; Gao, G.J.; Kao, A.L.; Tsai, Z.C. Bi-functional fusion enzyme (EG-M-Xyn)EG-M-Xyn displaying endoglucanase and xylanase activities and its utility in improving lignocellulose degradation (2018), Int. J. Biol. Macromol., 111, 722-729 .
[Hua 2018] Hua, C.; Li, W.; Han, W.; Wang, Q.; Bi, P.; Han, C.; Zhu, L. Characterization of a novel thermostable GH7 endoglucanase from Chaetomium thermophilum capable of xylan hydrolysis (2018), Int. J. Biol. Macromol., 117, 342-349 .
[Zhao 2018] Zhao, J.; Guo, C.; Zhang, L.; Tian, C. Biochemical and functional characterization of a novel thermoacidophilic, heat and halo-ionic liquids tolerant endo-beta-1,4-glucanase from saline-alkaline lake soil microbial metagenomic DNA (2018), Int. J. Biol. Macromol., 118, 1035-1044 .
[Bashirova 2019] Bashirova, A.; Pramanik, S.; Volkov, P.; Rozhkova, A.; Nemashkalov, V.; Zorov, I.; Gusakov, A.; Sinitsyn, A.; Schwaneberg, U.; Davari, M.D. Disulfide bond engineering of an endoglucanase from Penicillium verruculosum to improve its thermostability (2019), Int. J. Mol. Sci., 20, E1602 .
[Mohammad 2019] Mohammad, S.F.; Feng, Y.; Yang, G. Optimization of cell culture and cell disruption processes to enhance the production of thermophilic cellulase FnCel5A in E.coli using response surface methodology (2019), PLoS ONE, 14, e0210595 .
[Ma 2020] Ma, L.; Aizhan, R.; Wang, X.; Yi, Y.; Shan, Y.; Liu, B.; Zhou, Y.; Lue, X. Cloning and characterization of low-temperature adapted GH5-CBM3 endo-cellulase from Bacillus subtilis 1AJ3 and their application in the saccharification of switchgrass and coffee grounds (2020), AMB Express, 10, 42.